Fulvestrant (part 19 of 19)
Homo sapiens, Comparative Toxicogenomics Database, MeSH D000077267

- Fulvestrant results in increased intracellular estrogen receptor signaling pathway, in MCF-7 Cells (PMID 36513145)
- Fulvestrant inhibits the reaction [bisphenol S results in increased lipid biosynthetic process], in Thigh, Adult Stem Cells, Cells, Cultured (PMID 27003841)
- Fulvestrant inhibits the reaction [bisphenol S results in increased lipid biosynthetic process], in Abdomen, Adult Stem Cells, Cells, Cultured (PMID 27003841)
- Fulvestrant inhibits the reaction [[bisphenol A co-treated with bisphenol F co-treated with bisphenol S] results in increased lipid droplet formation], in Adipocytes, Cells, Cultured (PMID 35736896)
- Fulvestrant inhibits the reaction [bisphenol A results in increased lipid droplet formation], in Liver, Cell Line (PMID 32623698)
- Fulvestrant inhibits the reaction [bisphenol A results in increased lipid droplet formation], in Adipocytes, Cells, Cultured (PMID 35736896)
- Fulvestrant inhibits the reaction [bisphenol F promotes the reaction [[Dexamethasone co-treated with 1-Methyl-3-isobutylxanthine co-treated with INS protein] results in increased lipid droplet formation]], in Adipose Tissue, Stem Cells, Cells, Cultured, Intracellular Space (PMID 33865937)
- Fulvestrant inhibits the reaction [bisphenol F results in increased lipid droplet formation], in Adipocytes, Cells, Cultured (PMID 35736896)
- PPARG protein affects the reaction [Fulvestrant inhibits the reaction [bisphenol A results in increased lipid droplet formation]], in Liver, Cell Line (PMID 32623698)
- Fulvestrant inhibits the reaction [Estradiol results in increased MAPK cascade], in Aorta, Muscle, Smooth, Vascular, Cells, Cultured (PMID 12967334)
- Fulvestrant inhibits the reaction [2-amino-1-methyl-6-phenylimidazo(4,5-b)pyridine results in increased micronucleus organization], in MCF-7 Cells (PMID 29362861)
- Fulvestrant inhibits the reaction [Estradiol results in increased micronucleus organization], in MCF-7 Cells (PMID 29362861)
- Fulvestrant affects mitotic cell cycle, in MCF-7 Cells (PMID 33484789)
- [Fulvestrant co-treated with bisphenol A] affects mitotic cell cycle, in Hep G2 Cells (PMID 26397976)
- [Fulvestrant co-treated with Estradiol] affects mitotic cell cycle, in Hep G2 Cells (PMID 26397976)
- Fulvestrant inhibits the reaction [[Estradiol affects mitotic cell cycle] which results in increased mitotic S phase], in MCF-7 Cells (PMID 33484789)
- Fulvestrant promotes the reaction [2-(1H-indazol-4-yl)-6-(4-methanesulfonylpiperazin-1-ylmethyl)-4-morpholin-4-ylthieno(3,2-d)pyrimidine inhibits the reaction [[Estradiol affects mitotic cell cycle] which results in increased mitotic S phase]], in MCF-7 Cells (PMID 33484789)
- Fulvestrant inhibits the reaction [bisphenol A results in increased mitotic S phase], in MCF-7 Cells (PMID 28736785)
- Fulvestrant inhibits the reaction [bisphenol S results in increased mitotic S phase], in MCF-7 Cells (PMID 30684532)
- Fulvestrant inhibits the reaction [Estradiol results in increased mitotic S phase], in MCF-7 Cells (PMID 28736785)
- Fulvestrant inhibits the reaction [7,8-Dihydro-7,8-dihydroxybenzo(a)pyrene 9,10-oxide results in decreased myotube differentiation], in Muscle, Skeletal, Cells, Cultured (PMID 24431215)
- Fulvestrant inhibits the reaction [Benzo(a)pyrene results in decreased myotube differentiation], in Muscle, Skeletal, Cells, Cultured (PMID 24431215)
- [[AG 1879 co-treated with Fulvestrant] results in decreased susceptibility to Estradiol] which results in increased negative regulation of cell migration, in MCF-7 Cells (PMID 32956863)
- Fulvestrant results in increased negative regulation of cell migration, in MCF-7 Cells (PMID 29180066)
- Fulvestrant inhibits the reaction [luteolin-7-glucoside inhibits the reaction [1-Methyl-4-phenylpyridinium results in increased negative regulation of cell population proliferation]], in Neural Stem Cells, Cell Line, Tumor (PMID 31381935)
- Fulvestrant results in increased negative regulation of cell population proliferation, in Mammary Glands, Human, Cell Line, Tumor (PMID 29180066)
- Fulvestrant results in increased negative regulation of cell population proliferation, in Neural Stem Cells, Cell Line, Tumor (PMID 31381935)
- Fulvestrant results in increased negative regulation of cell population proliferation, in MCF-7 Cells (PMID 37827210)
- Fulvestrant inhibits the reaction [[ESR1 protein results in increased susceptibility to Quercetin] which results in increased negative regulation of mitotic cell cycle], in HeLa Cells (PMID 19194971)
- Fulvestrant results in increased negative regulation of mitotic cell cycle, in MCF-7 Cells (PMID 21367843)
- RB1 mutant form inhibits the reaction [Fulvestrant results in increased negative regulation of mitotic cell cycle], in MCF-7 Cells (PMID 21367843)
- [AG 1879 co-treated with Fulvestrant] inhibits the reaction [Chlorpyrifos results in increased negative regulation of protein localization to plasma membrane], in MCF-7 Cells (PMID 32956863)
- [AG 1879 co-treated with Fulvestrant] inhibits the reaction [[Chlorpyrifos results in increased negative regulation of protein localization to plasma membrane] which affects the localization of CDH1 protein], in MCF-7 Cells (PMID 32956863)
- [AG 1879 co-treated with Fulvestrant] inhibits the reaction [[Chlorpyrifos results in increased negative regulation of protein localization to plasma membrane] which affects the localization of CTNNB1 protein], in MCF-7 Cells (PMID 32956863)
- [Enzyme Inhibitors results in increased negative regulation of Rac protein signal transduction] inhibits the reaction [Fulvestrant results in decreased expression of GJA1 protein], in Mammary Glands, Human, Cell Line, Tumor (PMID 29180066)
- Fulvestrant inhibits the reaction [DDT results in increased ossification], in Mesoderm, Stem Cells (PMID 25014179)
- Fulvestrant inhibits the reaction [Estrogens results in increased ossification], in Mesoderm, Stem Cells (PMID 25014179)
- Fulvestrant inhibits the reaction [alternariol promotes the reaction [zearalenol results in increased positive regulation of alkaline phosphatase activity]], in Endometrium, Cell Line, Tumor (PMID 27401186)
- Fulvestrant inhibits the reaction [alternariol promotes the reaction [Zearalenone results in increased positive regulation of alkaline phosphatase activity]], in Endometrium, Cell Line, Tumor (PMID 27401186)
- Fulvestrant inhibits the reaction [alternariol results in increased positive regulation of alkaline phosphatase activity], in Endometrium, Cell Line, Tumor (PMID 27401186)
- Fulvestrant inhibits the reaction [Estradiol results in increased positive regulation of alkaline phosphatase activity], in Endometrium, Cell Line, Tumor (PMID 27401186)
- Fulvestrant inhibits the reaction [zearalenol results in increased positive regulation of alkaline phosphatase activity], in Endometrium, Cell Line, Tumor (PMID 27401186)
- Fulvestrant inhibits the reaction [Zearalenone results in increased positive regulation of alkaline phosphatase activity], in Endometrium, Cell Line, Tumor (PMID 27401186)
- Fulvestrant inhibits the reaction [[ESR1 protein results in increased susceptibility to Estradiol] which results in increased positive regulation of apoptotic process], in Hepatocytes, Cell Line, Tumor (PMID 29134746)
- Fulvestrant inhibits the reaction [notoginsenoside R1 results in increased positive regulation of bone mineralization], in Bone Marrow, Osteoblasts (PMID 26362186)
- 4-(6-bromo-1,3-benzodioxol-5-yl)-3a,4,5,9b-3H-cyclopenta(c)quinoline inhibits the reaction [Fulvestrant affects positive regulation of cell-matrix adhesion], in MCF-7 Cells (PMID 24440569)
- acetylleucyl-leucyl-norleucinal inhibits the reaction [Fulvestrant affects positive regulation of cell-matrix adhesion], in MCF-7 Cells (PMID 24440569)
- calpeptin inhibits the reaction [Fulvestrant affects positive regulation of cell-matrix adhesion], in MCF-7 Cells (PMID 24440569)
- Fulvestrant affects positive regulation of cell-matrix adhesion, in MCF-7 Cells (PMID 24440569)
- GPER1 protein affects the reaction [Fulvestrant affects positive regulation of cell-matrix adhesion], in MCF-7 Cells (PMID 24440569)
- [AG 1879 co-treated with Fulvestrant] inhibits the reaction [Chlorpyrifos results in increased positive regulation of cell migration], in MCF-7 Cells (PMID 32956863)
- Fulvestrant inhibits the reaction [bisphenol A results in increased positive regulation of cell migration], in Colon, Intestinal Mucosa, Epithelial Cells, Cell Line (PMID 25534675)
- Fulvestrant inhibits the reaction [bisphenol A results in increased positive regulation of cell migration], in Ovary, Cell Line, Tumor (PMID 25690688)
- Fulvestrant inhibits the reaction [bisphenol A results in increased positive regulation of cell migration], in Endometrium, Epithelial Cells, Cell Line, Tumor (PMID 26546977)
- Fulvestrant inhibits the reaction [bisphenol A results in increased positive regulation of cell migration], in MCF-7 Cells (PMID 28844962, 35597549)
- Fulvestrant inhibits the reaction [bisphenol A results in increased positive regulation of cell migration], in Neural Stem Cells, Cell Line, Tumor (PMID 27366082)
- Fulvestrant inhibits the reaction [cyprodinil results in increased positive regulation of cell migration], in Ovary, Cell Line, Tumor (PMID 26344002)
- Fulvestrant inhibits the reaction [Estradiol results in increased positive regulation of cell migration], in Ovary, Cell Line, Tumor (PMID 25690688, 26344002)
- Fulvestrant inhibits the reaction [Estradiol results in increased positive regulation of cell migration], in MCF-7 Cells (PMID 27539251, 28844962)
- Fulvestrant inhibits the reaction [fludioxonil results in increased positive regulation of cell migration], in MCF-7 Cells (PMID 27539251)
- Fulvestrant inhibits the reaction [N-(2,3-dichloro-4-hydroxyphenyl)-1-methylcyclohexanecarboxamide results in increased positive regulation of cell migration], in Ovary, Cell Line, Tumor (PMID 26344002)
- Fulvestrant inhibits the reaction [nonylphenol results in increased positive regulation of cell migration], in Ovary, Cell Line, Tumor (PMID 25690688)
- Fulvestrant inhibits the reaction [nonylphenol results in increased positive regulation of cell migration], in Neural Stem Cells, Cell Line, Tumor (PMID 27366082)
- Fulvestrant inhibits the reaction [Triclosan results in increased positive regulation of cell migration], in MCF-7 Cells (PMID 28844962)
- Fulvestrant inhibits the reaction [Zearalenone results in increased positive regulation of cell migration], in Uterus, Endometrium, Cell Line, Tumor (PMID 39306225)
- Fulvestrant promotes the reaction [Chlorpyrifos results in increased positive regulation of cell migration], in MCF-7 Cells (PMID 32956863)
- [Fulvestrant co-treated with Resveratrol] inhibits the reaction [bisphenol A affects positive regulation of cell population proliferation], in Ovary, Cell Line, Tumor (PMID 23810794)
- [Fulvestrant co-treated with Resveratrol] inhibits the reaction [Estradiol affects positive regulation of cell population proliferation], in Ovary, Cell Line, Tumor (PMID 23810794)
- Fulvestrant inhibits the reaction [[2,2',4,4'-tetrabromodiphenyl ether co-treated with hexabrominated diphenyl ether 153 co-treated with pentabrominated diphenyl ether 100] results in increased positive regulation of cell population proliferation], in Breast, MCF-7 Cells (PMID 30796839)
- Fulvestrant inhibits the reaction [4,4'-bisphenol F results in increased positive regulation of cell population proliferation], in MCF-7 Cells (PMID 30195206)
- Fulvestrant inhibits the reaction [4,4'-diaminodiphenylmethane results in increased positive regulation of cell population proliferation], in Pulmonary Artery, Muscle, Smooth, Endothelial Cells (PMID 26116029)
- Fulvestrant inhibits the reaction [bis(4-oxyphenyl)sulfide results in increased positive regulation of cell population proliferation], in MCF-7 Cells (PMID 27880919)
- Fulvestrant inhibits the reaction [bisphenol A affects positive regulation of cell population proliferation], in Ovary, Cell Line, Tumor (PMID 23810794)
- Fulvestrant inhibits the reaction [bisphenol A results in increased positive regulation of cell population proliferation], in MCF-7 Cells (PMID 28844962)
- Fulvestrant inhibits the reaction [bisphenol A results in increased positive regulation of cell population proliferation], in Neural Stem Cells, Cell Line, Tumor (PMID 27366082)
- Fulvestrant inhibits the reaction [bisphenol A results in increased positive regulation of cell population proliferation], in Keratinocytes, Cell Line, Tumor (PMID 30187510)
- Fulvestrant inhibits the reaction [butylparaben metabolite results in increased positive regulation of cell population proliferation], in MCF-7 Cells (PMID 29945225)
- Fulvestrant inhibits the reaction [butylparaben results in increased positive regulation of cell population proliferation], in Mammary Glands, Human, MCF-7 Cells (PMID 29074358)
- Fulvestrant inhibits the reaction [Cadmium Chloride results in increased positive regulation of cell population proliferation], in Lung, Cell Line, Tumor (PMID 27071941)
- Fulvestrant inhibits the reaction [cyhalothrin results in increased positive regulation of cell population proliferation], in Ovary, Cell Line, Tumor (PMID 26877835)
- Fulvestrant inhibits the reaction [cypermethrin results in increased positive regulation of cell population proliferation], in Ovary, Cell Line, Tumor (PMID 26877835)
- Fulvestrant inhibits the reaction [cyprodinil results in increased positive regulation of cell population proliferation], in Ovary, Cell Line, Tumor (PMID 26344002)
- Fulvestrant inhibits the reaction [Dibutyl Phthalate results in increased positive regulation of cell population proliferation], in Mammary Glands, Human, MCF-7 Cells (PMID 29074358)
- Fulvestrant inhibits the reaction [Dibutyl Phthalate results in increased positive regulation of cell population proliferation], in Ovary, Granulosa Cells, Cell Line, Tumor (PMID 35028925)
- Fulvestrant inhibits the reaction [Estradiol affects positive regulation of cell population proliferation], in Ovary, Cell Line, Tumor (PMID 23810794)
- Fulvestrant inhibits the reaction [Estradiol results in increased positive regulation of cell population proliferation], in Ovary, Cell Line, Tumor (PMID 26344002, 26877835)
- Fulvestrant inhibits the reaction [Estradiol results in increased positive regulation of cell population proliferation], in MCF-7 Cells (PMID 26979758, 27539251, 28844962)
- Fulvestrant inhibits the reaction [Estradiol results in increased positive regulation of cell population proliferation], in Lung, Cell Line, Tumor (PMID 27071941)
- Fulvestrant inhibits the reaction [Estradiol results in increased positive regulation of cell population proliferation], in Mammary Glands, Human, MCF-7 Cells (PMID 29074358)
- Fulvestrant inhibits the reaction [fludioxonil results in increased positive regulation of cell population proliferation], in MCF-7 Cells (PMID 27539251)
- Fulvestrant inhibits the reaction [isobutylparaben metabolite results in increased positive regulation of cell population proliferation], in MCF-7 Cells (PMID 29945225)
- Fulvestrant inhibits the reaction [N-(2,3-dichloro-4-hydroxyphenyl)-1-methylcyclohexanecarboxamide results in increased positive regulation of cell population proliferation], in Ovary, Cell Line, Tumor (PMID 26344002)
- Fulvestrant inhibits the reaction [nonylphenol results in increased positive regulation of cell population proliferation], in Neural Stem Cells, Cell Line, Tumor (PMID 27366082)
- Fulvestrant inhibits the reaction [Polystyrenes results in increased positive regulation of cell population proliferation], in MCF-7 Cells (PMID 38381479)
- Fulvestrant inhibits the reaction [sodium arsenite results in increased positive regulation of cell population proliferation], in Lung, Cell Line, Tumor (PMID 27071941)
- Fulvestrant inhibits the reaction [Triclosan results in increased positive regulation of cell population proliferation], in MCF-7 Cells (PMID 28844962)
- Fulvestrant inhibits the reaction [bisphenol A analog results in increased positive regulation of centrosome duplication], in Prostate, Cell Line, Tumor (PMID 27998958)
- Fulvestrant inhibits the reaction [bisphenol A results in increased positive regulation of centrosome duplication], in Prostate, Cell Line, Tumor (PMID 27998958)
- Fulvestrant inhibits the reaction [bisphenol S results in increased positive regulation of centrosome duplication], in Prostate, Cell Line, Tumor (PMID 27998958)
- Fulvestrant inhibits the reaction [tetrabromobisphenol A results in increased positive regulation of centrosome duplication], in Prostate, Cell Line, Tumor (PMID 27998958)
- Fulvestrant inhibits the reaction [4,4'-bisphenol F results in increased positive regulation of cytosolic calcium ion concentration], in MCF-7 Cells (PMID 30195206)
- [AG 1879 co-treated with Fulvestrant] inhibits the reaction [Chlorpyrifos results in increased positive regulation of epithelial to mesenchymal transition], in MCF-7 Cells (PMID 32956863)
- Fulvestrant inhibits the reaction [3,4,5,3',4'-pentachlorobiphenyl results in increased positive regulation of epithelial to mesenchymal transition], in Hepatocytes, Cell Line, Tumor (PMID 28284859)
- Fulvestrant inhibits the reaction [bisphenol A results in increased positive regulation of epithelial to mesenchymal transition], in MCF-7 Cells (PMID 28844962)
- Fulvestrant inhibits the reaction [Estradiol results in increased positive regulation of epithelial to mesenchymal transition], in MCF-7 Cells (PMID 28844962)
- Fulvestrant inhibits the reaction [Triclosan results in increased positive regulation of epithelial to mesenchymal transition], in MCF-7 Cells (PMID 28844962)
- Fulvestrant inhibits the reaction [4,4'-bisphenol F results in increased positive regulation of ERK1 and ERK2 cascade], in MCF-7 Cells (PMID 30195206)
- Fulvestrant inhibits the reaction [Atrazine results in increased positive regulation of ERK1 and ERK2 cascade], in Ovary, Cell Line, Tumor (PMID 25616260)
- Fulvestrant inhibits the reaction [Cadmium Chloride results in increased positive regulation of ERK1 and ERK2 cascade], in Lung, Cell Line, Tumor (PMID 27071941)
- Fulvestrant inhibits the reaction [Estradiol results in increased positive regulation of ERK1 and ERK2 cascade], in Ovary, Cell Line, Tumor (PMID 25616260)
- Fulvestrant inhibits the reaction [Estradiol results in increased positive regulation of ERK1 and ERK2 cascade], in Lung, Cell Line, Tumor (PMID 27071941)
- Fulvestrant inhibits the reaction [sodium arsenite results in increased positive regulation of ERK1 and ERK2 cascade], in Lung, Cell Line, Tumor (PMID 27071941)
- Fulvestrant results in decreased positive regulation of ERK1 and ERK2 cascade, in Lung, Cell Line, Tumor (PMID 27071941)
- Fulvestrant inhibits the reaction [butylbenzyl phthalate results in increased positive regulation of estradiol secretion], in Cell Line, Tumor (PMID 31016752)
- Fulvestrant inhibits the reaction [tributyltin results in increased positive regulation of insulin secretion involved in cellular response to glucose stimulus], in Islets of Langerhans (PMID 28180948)
- Fulvestrant inhibits the reaction [4,4'-bisphenol F results in increased positive regulation of intracellular estrogen receptor signaling pathway], in Hep G2 Cells (PMID 31388671)
- Fulvestrant inhibits the reaction [bisphenol AF results in increased positive regulation of intracellular estrogen receptor signaling pathway], in Hep G2 Cells (PMID 31388671)
- Fulvestrant inhibits the reaction [bisphenol A results in increased positive regulation of intracellular estrogen receptor signaling pathway], in Neural Stem Cells, Cell Line, Tumor (PMID 27366082)
- Fulvestrant inhibits the reaction [bisphenol A results in increased positive regulation of intracellular estrogen receptor signaling pathway], in Hep G2 Cells (PMID 31388671)
- Fulvestrant inhibits the reaction [bisphenol A results in increased positive regulation of intracellular estrogen receptor signaling pathway], in Endometrium (PMID 34831106)
- Fulvestrant inhibits the reaction [bisphenol B results in increased positive regulation of intracellular estrogen receptor signaling pathway], in Hep G2 Cells (PMID 31388671)
- Fulvestrant inhibits the reaction [bisphenol F results in increased positive regulation of intracellular estrogen receptor signaling pathway], in Endometrium (PMID 34831106)
- Fulvestrant inhibits the reaction [bisphenol S results in increased positive regulation of intracellular estrogen receptor signaling pathway], in Hep G2 Cells (PMID 31388671)
- Fulvestrant inhibits the reaction [bisphenol S results in increased positive regulation of intracellular estrogen receptor signaling pathway], in Endometrium (PMID 34831106)
- Fulvestrant inhibits the reaction [bisphenol Z results in increased positive regulation of intracellular estrogen receptor signaling pathway], in Hep G2 Cells (PMID 31388671)
- Fulvestrant inhibits the reaction [ERB 041 results in increased positive regulation of intracellular estrogen receptor signaling pathway], in Ovary, Cell Line, Tumor (PMID 26139245)
- Fulvestrant inhibits the reaction [Estradiol results in increased positive regulation of intracellular estrogen receptor signaling pathway], in COS Cells (PMID 26018136)
- Fulvestrant inhibits the reaction [Estradiol results in increased positive regulation of intracellular estrogen receptor signaling pathway], in MCF-7 Cells (PMID 26979758)
- Fulvestrant inhibits the reaction [Estradiol results in increased positive regulation of intracellular estrogen receptor signaling pathway], in Ovary, Cell Line, Tumor (PMID 26139245)
- Fulvestrant inhibits the reaction [Estradiol results in increased positive regulation of intracellular estrogen receptor signaling pathway], in Mammary Glands, Human, Cell Line, Tumor (PMID 28711546)
- Fulvestrant inhibits the reaction [Estradiol results in increased positive regulation of intracellular estrogen receptor signaling pathway], in Neural Stem Cells, Cell Line, Tumor (PMID 27366082)
- Fulvestrant inhibits the reaction [Glyphosate results in increased positive regulation of intracellular estrogen receptor signaling pathway], in Breast, Cell Line, Tumor (PMID 23756170)
- Fulvestrant inhibits the reaction [Glyphosate results in increased positive regulation of intracellular estrogen receptor signaling pathway], in Mammary Glands, Human, Cell Line, Tumor (PMID 28711546)
- Fulvestrant inhibits the reaction [nonylphenol results in increased positive regulation of intracellular estrogen receptor signaling pathway], in Neural Stem Cells, Cell Line, Tumor (PMID 27366082)
- Fulvestrant inhibits the reaction [amurensin G affects positive regulation of nitric oxide biosynthetic process], in Urinary Bladder, Cell Line, Tumor (PMID 22982565)
- Fulvestrant inhibits the reaction [bisphenol A results in increased positive regulation of nitric oxide biosynthetic process], in Endothelial Cells, Hybrid Cells (PMID 32559890)
- Fulvestrant inhibits the reaction [Dibutyl Phthalate results in increased positive regulation of nitric oxide biosynthetic process], in Endothelial Cells, Cell Line (PMID 36089060)
- Fulvestrant results in increased positive regulation of p38MAPK cascade, in Mammary Glands, Human, Cell Line, Tumor (PMID 29180066)
- Fulvestrant inhibits the reaction [amurensin G affects positive regulation of phosphatidylinositol 3-kinase signaling], in Urinary Bladder, Cell Line, Tumor (PMID 22982565)
- Fulvestrant inhibits the reaction [amurensin G affects positive regulation of protein kinase B signaling], in Urinary Bladder, Cell Line, Tumor (PMID 22982565)
- [AG 1879 co-treated with Fulvestrant] inhibits the reaction [Chlorpyrifos results in increased positive regulation of protein localization to nucleus], in MCF-7 Cells (PMID 32956863)
- [AG 1879 co-treated with Fulvestrant] inhibits the reaction [[Chlorpyrifos results in increased positive regulation of protein localization to nucleus] which affects the localization of SNAI2 protein], in MCF-7 Cells (PMID 32956863)
- Fulvestrant results in increased positive regulation of proteolysis, in MCF-7 Cells (PMID 24440569)
- Fulvestrant inhibits the reaction [4,4'-bisphenol F results in increased positive regulation of reactive oxygen species biosynthetic process], in MCF-7 Cells (PMID 30195206)
- Fulvestrant inhibits the reaction [4,4'-diaminodiphenylmethane results in increased positive regulation of serotonin secretion], in Pulmonary Artery, Muscle, Smooth, Endothelial Cells (PMID 26116029)
- Fulvestrant inhibits the reaction [4,4'-diaminodiphenylmethane results in increased positive regulation of serotonin uptake], in Pulmonary Artery, Muscle, Smooth, Endothelial Cells (PMID 26116029)
- Fulvestrant inhibits the reaction [bisphenol A results in increased proline biosynthetic process], in MCF-7 Cells (PMID 27514991)
- Fulvestrant inhibits the reaction [Estradiol results in increased proline biosynthetic process], in MCF-7 Cells (PMID 27514991)
- Fulvestrant affects protein import into nucleus, in MCF-7 Cells (PMID 26470790)
- [Fulvestrant affects protein import into nucleus] which results in increased export of FOXO3 protein, in MCF-7 Cells (PMID 26470790)
- GPER1 protein affects the reaction [[Fulvestrant affects protein import into nucleus] which results in increased export of FOXO3 protein], in MCF-7 Cells (PMID 26470790)
- Fulvestrant inhibits the reaction [4,4',4''-(4-propyl-((1)H)-pyrazole-1,3,5-triyl) tris-phenol inhibits the reaction [Glucose results in increased reactive oxygen species biosynthetic process]], in Aorta, Muscle, Smooth, Vascular, Cells, Cultured (PMID 20962025)
- Fulvestrant inhibits the reaction [bisphenol AF results in increased reactive oxygen species biosynthetic process], in MCF-7 Cells, Intracellular Space (PMID 30590302)
- Fulvestrant inhibits the reaction [tetrachlorodian affects regulation of cell population proliferation], in MCF-7 Cells (PMID 33582643)
- Fulvestrant inhibits the reaction [dan-shen root extract inhibits the reaction [IGF2 protein modified form affects regulation of cell size]], in Myocytes, Cardiac, Cell Line (PMID 32415908)
- Fulvestrant affects regulation of G protein-coupled receptor signaling pathway, in MCF-7 Cells (PMID 24440569)
- Fulvestrant affects regulation of intracellular estrogen receptor signaling pathway, in MCF-7 Cells (PMID 26865669)
- [2-(1H-indazol-4-yl)-6-(4-methanesulfonylpiperazin-1-ylmethyl)-4-morpholin-4-ylthieno(3,2-d)pyrimidine co-treated with Fulvestrant] promotes the reaction [N-(2,3-dichloro-4-hydroxyphenyl)-1-methylcyclohexanecarboxamide affects regulation of mitochondrial membrane potential], in MCF-7 Cells, Mitochondria (PMID 33484789)
- Fulvestrant promotes the reaction [2-(1H-indazol-4-yl)-6-(4-methanesulfonylpiperazin-1-ylmethyl)-4-morpholin-4-ylthieno(3,2-d)pyrimidine promotes the reaction [Estradiol affects regulation of mitochondrial membrane potential]], in MCF-7 Cells, Mitochondria (PMID 33484789)
- Fulvestrant results in increased self proteolysis, in MCF-7 Cells (PMID 24440569)
- Fulvestrant results in increased stress fiber assembly, in Breast, Cell Line, Tumor (PMID 25096985)
- [Fulvestrant co-treated with bisphenol A] results in increased telomerase activity, in Hep G2 Cells (PMID 26397976)
- [Fulvestrant co-treated with Estradiol] results in increased telomerase activity, in Hep G2 Cells (PMID 26397976)
- Fulvestrant inhibits the reaction [Estradiol results in decreased viral life cycle], in Nose, Epithelial Cells, Cells, Cultured (PMID 26684252)
- Fulvestrant inhibits the reaction [2,4-dihydroxybenzophenone results in increased wound healing, spreading of cells], in Ovary, Cell Line, Tumor (PMID 27145024)
- Fulvestrant inhibits the reaction [4-tert-octylphenol results in increased wound healing, spreading of cells], in Ovary, Cell Line, Tumor (PMID 27145024)
- Fulvestrant inhibits the reaction [bisphenol A results in increased wound healing, spreading of cells], in MCF-7 Cells (PMID 31601247)
- Fulvestrant inhibits the reaction [bisphenol F results in increased wound healing, spreading of cells], in MCF-7 Cells (PMID 31601247)
- Fulvestrant inhibits the reaction [bisphenol S results in increased wound healing, spreading of cells], in MCF-7 Cells (PMID 31601247)
- Fulvestrant inhibits the reaction [Hexachlorobenzene results in increased wound healing, spreading of cells], in Endometrium, Stromal Cells, Cell Line, Transformed (PMID 35181438)
